A compound

Properties
  Formula: C15H14O3
  Exact mass: 242.0943
  Mol weight: 242.27

Reactions
  this compound + NADP+ <=> (2R,3R)-Dihydroflavonol + NADPH + H+ (R11500, EC 1.1.1.219)
  this compound + 2-Oxoglutarate + Oxygen <=> (4S)- 2,3-Dehydroflavan-3,4-diol + Succinate + CO2 + H2O (R11991, EC 1.14.20.4)
  this compound + 2-Oxoglutarate + Oxygen + H+ <=> Anthocyanidin with a 3-hydroxy group + Succinate + CO2 + 2 H2O (R11993, EC 1.14.20.4)

This compound is (2R,3S,4S)-Leucoanthocyanidin.
KEGG compound C21418
Also called: (2R,3S,4S)-Flavan-3,4-diol

Comment
  Generic compound in reaction hierarchy

Cross-references
  PubChem: 328082961
